Organism: Campylobacter jejuni subsp. jejuni serotype O:2 (strain ATCC 700819 / NCTC 11168)

Sub-pathway: L-leucine from 3-methyl-2-oxobutanoate
Step 1 of 4: 2-isopropylmalate synthase, gene leuA (Cj1719c), UniProt Q9PLV9, EC 2.3.3.13
  3-methyl-2-oxobutanoate + acetyl-CoA + H2O = (2S)-2-isopropylmalate + CoA + H(+) [RHEA:21524]
  Cofactors: Mn(2+)
  Location: Cytoplasm
  Function: Catalyzes the condensation of the acetyl group of acetyl-CoA with 3-methyl-2-oxobutanoate (2-ketoisovalerate) to form 3-carboxy-3-hydroxy-4-methylpentanoate (2-isopropylmalate).
  Evidence for the pathway: by sequence model
Step 2 of 4: 3-isopropylmalate dehydratase large subunit, gene leuC (Cj1717c), UniProt Q9PLW1, EC 4.2.1.33
  (2R,3S)-3-isopropylmalate = (2S)-2-isopropylmalate [RHEA:32287]
  Cofactors: [4Fe-4S] cluster
  Function: Catalyzes the isomerization between 2-isopropylmalate and 3-isopropylmalate, via the formation of 2-isopropylmaleate.
  Evidence for the pathway: by sequence model
Step 2 of 4: 3-isopropylmalate dehydratase small subunit, gene leuD (Cj1716c), UniProt Q9PLW2, EC 4.2.1.33
  (2R,3S)-3-isopropylmalate = (2S)-2-isopropylmalate [RHEA:32287]
  Evidence for the pathway: by sequence model
Step 3 of 4: 3-isopropylmalate dehydrogenase, gene leuB (Cj1718c), UniProt Q9PLW0, EC 1.1.1.85
  (2R,3S)-3-isopropylmalate + NAD(+) = 4-methyl-2-oxopentanoate + CO2 + NADH [RHEA:32271]
  Cofactors: Mg(2+), Mn(2+)
  Location: Cytoplasm
  Evidence for the pathway: by sequence model

Pathway: L-leucine biosynthesis (amino-acid biosynthesis) in Campylobacter jejuni subsp. jejuni serotype O:2 (strain ATCC 700819 / NCTC 11168).
